nin (ZFIN:ZDB-GENE-070725-1)
Organism: Danio rerio
Type: Gene Ontology causal activity model

Annotated activities:
- nin acts causally upstream of or within midbrain-hindbrain boundary development [mutant phenotype: PMID 22933543]
- nin acts causally upstream of or within neural tube formation [mutant phenotype: PMID 22933543]